RS1 (Homo sapiens): relations recorded in Comparative Toxicogenomics Database
This database curates links between chemicals and genes. Its gene-to-gene pairs are inferred by rule, often only because both genes are linked to the same chemical, so the cited papers may not show a direct effect.

RS1 has its state changed by ABCC10 [PMID 19841739, 21738583].
RS1 is affected by CGP 52608 [PMID 28238834]; Y-27632 [PMID 21738583]; benzo[a]pyrene [PMID 30157460]; cytochalasin D [PMID 21738583]; jaspamide [PMID 21738583]; malathion [PMID 37047231]; paclitaxel [PMID 21738583].
RS1 is in a complex with RORA.